MNXR148200: beta-N-acetylhexosaminidase

Reaction: N-acetyl-D-galactosamine + Lactosylceramide = GA2 + H2O
Not balanced or not checked.
EC numbers: 3.2.1.52 (beta-N-acetylhexosaminidase)

The same reaction in each source database:
- KEGG R06001: GA2 + H2O <=> Lactosylceramide + N-Acetyl-D-galactosamine
